Nucleotide Excision Repair

Organism: Homo sapiens
Source: Reactome R-HSA-5696398; GO: nucleotide-excision repair (GO:0006289)

Part of: DNA Repair
Contains the pathways:
- Global Genome Nucleotide Excision Repair (GG-NER)
- Transcription-Coupled Nucleotide Excision Repair (TC-NER)

Nucleotide excision repair (NER) was first described in the model organism E. coli in the early 1960s as a process whereby bulky base damage is enzymatically removed from DNA, facilitating the recovery of DNA synthesis and cell survival. Deficient NER processes have been identified from the cells of cancer-prone patients with different variants of xeroderma pigmentosum (XP), trichothiodystrophy (TTD), and Cockayne's syndrome. The XP cells exhibit an ultraviolet radiation hypersensitivity that leads to a hypermutability response to UV, offering a direct connection between deficient NER, increased mutation rate, and cancer. While the NER pathway in prokaryotes is unique, the pathway utilized in yeast and higher eukaryotes is highly conserved.
NER is involved in the repair of bulky adducts in DNA, such as UV-induced photo lesions (both 6-4 photoproducts (6-4 PPDs) and cyclobutane pyrimidine dimers (CPDs)), as well as chemical adducts formed from exposure to aflatoxin, benzopyrene and other genotoxic agents. Specific proteins have been identified that participate in base damage recognition, cleavage of the damaged strand on both sides of the lesion, and excision of the oligonucleotide bearing the lesion. Reparative DNA synthesis and ligation restore the strand to its original state.
NER consists of two related pathways called global genome nucleotide excision repair (GG-NER) and transcription-coupled nucleotide excision repair (TC-NER). The pathways differ in the way in which DNA damage is initially recognized, but the majority of the participating molecules are shared between these two branches of NER. GG-NER is transcription-independent, removing lesions from non-coding DNA strands, as well as coding DNA strands that are not being actively transcribed. TC-NER repairs damage in transcribed strands of active genes.
Several of the proteins involved in NER are key components of the basal transcription complex TFIIH. An ubiquitin ligase complex composed of DDB1, CUL4A or CUL4B and RBX1 participates in both GG-NER and TC-NER, implying an important role of ubiquitination in NER regulation. The establishment of mutant mouse models for NER genes and other DNA repair-related genes has been useful in demonstrating the associations between NER defects and cancer.
For past and recent reviews of nucleotide excision repair, please refer to Lindahl and Wood 1998, Friedberg et al. 2002, Christmann et al. 2003, Hanawalt and Spivak 2008, Marteijn et al. 2014).
Evidence (PubMed): 11900249, 23906714, 19023283, 10583946, 24954209, 14599765

Participating genes (sub-pathways included) (108): ACTB, ACTL6A, ACTR5, ACTR8, AQR, CCNH, CDK7, CETN2, CHD1L, COPS2, COPS3, COPS4, COPS5, COPS6, COPS7A, COPS7B, COPS8, CUL4A, CUL4B, DDB1, DDB2, ELL, ERCC1, ERCC2, ERCC3, ERCC4, ERCC5, ERCC6, ERCC8, GPS1, GTF2H1, GTF2H2, GTF2H3, GTF2H4, GTF2H5, INO80, INO80B, INO80C, INO80D, INO80E, ISY1, LIG1, LIG3, MCRS1, MNAT1, NFRKB, PARP1, PARP2, PCNA, PIAS1, PIAS3, POLD1, POLD2, POLD3, POLD4, POLE, POLE2, POLE3, POLE4, POLK, POLR2A, POLR2B, POLR2C, POLR2D, POLR2E, POLR2F, POLR2G, POLR2H, POLR2I, POLR2J, POLR2K, POLR2L, PPIE, PRPF19, RAD23A, RAD23B, RBX1, RFC1, RFC2, RFC3, RFC4, RFC5, RNF111, RPA1, RPA2, RPA3, RPS27A, RUVBL1, SUMO1, SUMO2, SUMO3, TCEA1, TFPT, UBA52, UBB, UBC, UBE2I, UBE2N, UBE2V2, USP45, USP7, UVSSA, XAB2, XPA, XPC, XRCC1, YY1, ZNF830